chlorantranilipole
organism not stated, Comparative Toxicogenomics Database, MeSH C517733

Effects on cell and tissue processes:
- chlorantranilipole affects regulation of ryanodine-sensitive calcium-release channel activity (PMID 27715053)
